# RTN4R
Organism: Homo sapiens
Protein name: Reticulon-4 receptor

Receptors in cell-cell communication lists:
- ADGRB1 (Adhesion G protein-coupled receptor B1): listed by CellChatDB v2, CellPhoneDB v5, ConnectomeDB2025, ICELLNET v2; ADGRB signalling; cell-cell contact; ligand-receptor; Adhesion GPCR; PMID 31462748, 30477585, 34758294
- RTN4 (Reticulon-4): listed by Baccin 2019 (via LIANA), HPMR (via LIANA), OmniPath ligrecextra; most lists have ligand and receptor the other way round; PMID 11201742
- ADGRB3 (Adhesion G protein-coupled receptor B3): listed by ConnectomeDB2025; inferred from the human pair; PMID 34758294
- CNTNAP1 (Contactin-associated protein 1): listed by Cellinker (via LIANA)